MNXR198960: Dihydrouracil dehydrogenase (NAD)

Reaction: NADH (MNXM10) + uracil (MNXM1368456) + H(+) (MNXM1) = 5,6-dihydrouracil (MNXM506) + NAD(+) (MNXM8)
Mass and charge balanced.
Compounds:
- NADH (MNXM10; chebi:57945), C21H27N7O14P2, charge -2, SMILES NC(=O)C1=CN([C@@H]2O[C@H](COP(=O)([O-])OP(=O)([O-])OC[C@H]3O[C@@H](N4C=NC5=C4N=CN=C5N)[C@H](O)[C@@H]3O)[C@@H](O)[C@H]2O)C=CC1
- uracil (MNXM1368456; chebi:17568), C4H4N2O2, charge 0, SMILES O=C1C=CNC(=O)N1
- H(+) (MNXM1; mnx:PROTON), H, charge 1, SMILES [H+]
- 5,6-dihydrouracil (MNXM506; chebi:15901), C4H6N2O2, charge 0, SMILES O=C1CCNC(=O)N1
- NAD(+) (MNXM8; chebi:57540), C21H26N7O14P2, charge -1, SMILES NC(=O)C1=CC=C[N+]([C@@H]2O[C@H](COP(=O)([O-])OP(=O)([O-])OC[C@H]3O[C@@H](N4C=NC5=C4N=CN=C5N)[C@H](O)[C@@H]3O)[C@@H](O)[C@H]2O)=C1
EC numbers: 1.3.1.1 (dihydrouracil dehydrogenase (NAD(+)))

The same reaction in each source database:
- BiGG DURADx (Dihydrouracil dehydrogenase (NAD)): H+ + Nicotinamide adenine dinucleotide - reduced + Uracil = 5,6-dihydrouracil + Nicotinamide adenine dinucleotide
- KEGG R00977 (5,6-dihydrouracil:NAD+ oxidoreductase): 5,6-Dihydrouracil + NAD+ <=> Uracil + NADH + H+
- MetaCyc DIHYDROURACIL-DEHYDROGENASE-NAD+-RXN: 5,6-dihydrouracil + NAD+ <=> uracil + NADH + H+
- Rhea 20189: 5,6-dihydrouracil + NAD(+) = uracil + NADH + H(+)
- SABIO-RK 470: NAD+ + 5,6-Dihydrouracil = NADH + H+ + Uracil
- VMH r0236: Nicotinamide adenine dinucleotide + 5,6-dihydrouracil => h + Nicotinamide adenine dinucleotide - reduced + uracil
